Relations of Homo sapiens RBAK-RBAKDN in Comparative Toxicogenomics Database, through Pathway Commons

RBAK-RBAKDN is affected by acrylamide [PMID 32763439]; cisplatin [PMID 27392435].